MNXR177579: RXN-9769.c

Reaction: FMNH2 + dimethyl sulfone + O2 = FMN + formaldehyde + methanesulfonate
Not balanced or not checked.
Compounds:
- FMNH2 (MNXM1107623; chebi:57618), C17H21N4O9P, charge -2, SMILES CC1=C(C)C=C2C(=C1)NC1=C(NC(=O)NC1=O)N2C[C@H](O)[C@H](O)[C@H](O)COP(=O)([O-])[O-]
- dimethyl sulfone (MNXM3978; chebi:9349), C2H6O2S, charge 0, SMILES CS(C)(=O)=O
- O2 (MNXM735438; chebi:15379), O2, charge 0, SMILES O=O
- FMN (MNXM1364147; chebi:17621), C17H21N4O9P, charge 0, SMILES CC1=C(C)C=C2C(=C1)N=C1C(=O)NC(=O)N=C1N2C[C@H](O)[C@H](O)[C@H](O)COP(=O)(O)O
- formaldehyde (MNXM1364673; chebi:16842), CH2O, charge 0, SMILES [H]C([H])=O
- methanesulfonate (MNXM1485; chebi:25224), CH3O3S, charge -1, SMILES [H]C([H])([H])S(=O)(=O)[O-]

The same reaction in each source database:
- ModelSEED rxn25828 (RXN-9769.c): O2 + FMNH2 + Dimethyl sulfone = FMN + Formaldehyde + 3 H+ + methanesulfonate
